MNXR176558: RXN-13015.c

Reaction: H(+) + O2 + NADPH + N-hydroxyhomomethionine = NADP(+) + N,N-dihydroxyhomomethionine + H2O
Mass and charge balanced.
Compounds:
- H(+) (MNXM1; mnx:PROTON), H, charge 1, SMILES [H+]
- O2 (MNXM735438; chebi:15379), O2, charge 0, SMILES O=O
- NADPH (MNXM738702; chebi:57783), C21H26N7O17P3, charge -4, SMILES NC(=O)C1=CN([C@@H]2O[C@H](COP(=O)([O-])OP(=O)([O-])OC[C@H]3O[C@@H](N4C=NC5=C4N=CN=C5N)[C@H](OP(=O)([O-])[O-])[C@@H]3O)[C@@H](O)[C@H]2O)C=CC1
- N-hydroxyhomomethionine (MNXM97578; metacycM:CPD-14043), C6H12NO3S, charge -1, SMILES CSCCC[C@H](NO)C(=O)[O-]
- NADP(+) (MNXM5; chebi:58349), C21H25N7O17P3, charge -3, SMILES NC(=O)C1=CC=C[N+]([C@@H]2O[C@H](COP(=O)([O-])OP(=O)([O-])OC[C@H]3O[C@@H](N4C=NC5=C4N=CN=C5N)[C@H](OP(=O)([O-])[O-])[C@@H]3O)[C@@H](O)[C@H]2O)=C1
- N,N-dihydroxyhomomethionine (MNXM97576; metacycM:CPD-14046), C6H12NO4S, charge -1, SMILES CSCCC[C@@H](C(=O)[O-])N(O)O
- H2O (WATER; mnx:WATER), H2O, charge 0, SMILES [H]O[H]
EC numbers: 1.14.13.-

The same reaction in each source database:
- ModelSEED rxn23317 (RXN-13015.c): NADPH + O2 + H+ + N-hydroxyhomomethionine = H2O + NADP + N,N-dihydroxyhomomethionine
